Folic Acid (part 17 of 43)
Mus musculus, Comparative Toxicogenomics Database, MeSH D005492

- [1,2-Dimethylhydrazine co-treated with Folic Acid] results in decreased expression of H2AZ1 mRNA (PMID 22206623)
- [1,2-Dimethylhydrazine co-treated with Folic Acid] results in decreased expression of H2AZ2 mRNA (PMID 22206623)
- [1,2-Dimethylhydrazine co-treated with Folic Acid] results in decreased expression of H2BC1 mRNA (PMID 22206623)
- [1,2-Dimethylhydrazine co-treated with Folic Acid] results in decreased expression of H2BC14 mRNA (PMID 22206623)
- [1,2-Dimethylhydrazine co-treated with Folic Acid] results in decreased expression of H2BC4 mRNA (PMID 22206623)
- [1,2-Dimethylhydrazine co-treated with Folic Acid] results in decreased expression of H2-M2 mRNA (PMID 22206623)
- [Methionine deficiency co-treated with Choline deficiency co-treated with Folic Acid deficiency] results in increased expression of H2-M3 mRNA (PMID 20938992)
- Folic Acid inhibits the reaction [1,2-Dimethylhydrazine results in increased expression of H2-Q2 mRNA] (PMID 22206623)
- [Methionine deficiency co-treated with Choline deficiency co-treated with Folic Acid deficiency] results in increased methylation of H2-Q2 gene (PMID 20938992)
- [1,2-Dimethylhydrazine co-treated with Folic Acid] results in decreased expression of H2-Q4 mRNA (PMID 22206623)
- [1,2-Dimethylhydrazine co-treated with Folic Acid] results in decreased expression of H3C4 mRNA (PMID 22206623)
- [1,2-Dimethylhydrazine co-treated with Folic Acid] results in decreased expression of H3F3A mRNA (PMID 22206623)
- [1,2-Dimethylhydrazine co-treated with Folic Acid] results in decreased expression of H3F3B mRNA (PMID 22206623)
- [1,2-Dimethylhydrazine co-treated with Folic Acid] results in decreased expression of H4C14 mRNA (PMID 22206623)
- [1,2-Dimethylhydrazine co-treated with Folic Acid] results in decreased expression of H4C16 mRNA (PMID 22206623)
- [1,2-Dimethylhydrazine co-treated with Folic Acid] results in decreased expression of H4C9 mRNA (PMID 22206623)
- [Methionine deficiency co-treated with Choline deficiency co-treated with Folic Acid deficiency] results in increased expression of H4C9 mRNA (PMID 20938992)
- Folic Acid inhibits the reaction [1,2-Dimethylhydrazine results in increased expression of HABP4 mRNA] (PMID 22206623)
- [Methionine deficiency co-treated with Choline deficiency co-treated with Folic Acid deficiency] results in decreased expression of HABP4 mRNA (PMID 20938992)
- [Methionine deficiency co-treated with Choline deficiency co-treated with Folic Acid deficiency] results in increased expression of HACD2 mRNA (PMID 20938992)
- [1,2-Dimethylhydrazine co-treated with Folic Acid] results in decreased expression of HACD3 mRNA (PMID 22206623)
- [Methionine deficiency co-treated with Choline deficiency co-treated with Folic Acid deficiency] results in increased expression of HACD4 mRNA (PMID 20938992)
- [1,2-Dimethylhydrazine co-treated with Folic Acid] results in increased expression of HACE1 mRNA (PMID 22206623)
- [1,2-Dimethylhydrazine co-treated with Folic Acid] results in decreased expression of HADH mRNA (PMID 22206623)
- [1,2-Dimethylhydrazine co-treated with Folic Acid] results in decreased expression of HADHA mRNA (PMID 22206623)
- [1,2-Dimethylhydrazine co-treated with Folic Acid] results in decreased expression of HADHB mRNA (PMID 22206623)
- [1,2-Dimethylhydrazine co-treated with Folic Acid] results in decreased expression of HAO2 mRNA (PMID 22206623)
- [1,2-Dimethylhydrazine co-treated with Folic Acid] results in decreased expression of HAP1 mRNA (PMID 22206623)
- [Methionine deficiency co-treated with Choline deficiency co-treated with Folic Acid deficiency] results in increased methylation of HAP1 gene (PMID 20938992)
- [Methionine deficiency co-treated with Choline deficiency co-treated with Folic Acid deficiency] results in decreased methylation of HAPLN2 gene (PMID 20938992)
- [Methionine deficiency co-treated with Choline deficiency co-treated with Folic Acid deficiency] results in decreased methylation of and results in increased expression of HAPLN4 (PMID 20938992)
- [Methionine deficiency co-treated with Choline deficiency co-treated with Folic Acid deficiency] results in decreased methylation of HAPLN4 gene (PMID 20938992)
- [Methionine deficiency co-treated with Choline deficiency co-treated with Folic Acid deficiency] results in increased expression of HAPLN4 mRNA (PMID 20938992)
- [Methionine deficiency co-treated with Choline deficiency co-treated with Folic Acid deficiency] results in increased methylation of HARBI1 gene (PMID 20938992)
- Folic Acid inhibits the reaction [1,2-Dimethylhydrazine results in increased expression of HARS1 mRNA] (PMID 22206623)
- Folic Acid inhibits the reaction [1,2-Dimethylhydrazine results in decreased expression of HARS2 mRNA] (PMID 22206623)
- [1,2-Dimethylhydrazine co-treated with Folic Acid] results in decreased expression of HAUS1 mRNA (PMID 22206623)
- [1,2-Dimethylhydrazine co-treated with Folic Acid] results in decreased expression of HAUS4 mRNA (PMID 22206623)
- Gefitinib promotes the reaction [Folic Acid results in increased expression of HAVCR1 protein] (PMID 23255615)
- icariin inhibits the reaction [Folic Acid results in increased expression of HAVCR1 mRNA] (PMID 38272249)
- icariin inhibits the reaction [Folic Acid results in increased expression of HAVCR1 protein] (PMID 38272249)
- [Vitamin B 6 co-treated with Vitamin B 12 co-treated with Folic Acid] inhibits the reaction [[Air Pollutants results in increased abundance of Particulate Matter] which results in increased expression of HAVCR1 protein] (PMID 37263574)
- [Methionine deficiency co-treated with Choline deficiency co-treated with Folic Acid deficiency] results in increased expression of HAVCR2 mRNA (PMID 20938992)
- [1,2-Dimethylhydrazine co-treated with Folic Acid] results in decreased expression of HAX1 mRNA (PMID 22206623)
- [Methionine deficiency co-treated with Choline deficiency co-treated with Folic Acid deficiency] results in increased expression of HBEGF mRNA (PMID 20938992)
- [1,2-Dimethylhydrazine co-treated with Folic Acid] results in decreased expression of HBP1 mRNA (PMID 22206623)
- [Methionine deficiency co-treated with Choline deficiency co-treated with Folic Acid deficiency] results in increased expression of HBP1 mRNA (PMID 20938992)
- Folic Acid inhibits the reaction [1,2-Dimethylhydrazine results in decreased expression of HCCS mRNA] (PMID 22206623)
- [Methionine deficiency co-treated with Choline deficiency co-treated with Folic Acid deficiency] results in increased methylation of HCFC1 gene (PMID 20938992)
- [1,2-Dimethylhydrazine co-treated with Folic Acid] results in decreased expression of HCFC1R1 mRNA (PMID 22206623)
- [Methionine deficiency co-treated with Choline deficiency co-treated with Folic Acid deficiency] results in increased methylation of HCN4 gene (PMID 20938992)
- [Methionine deficiency co-treated with Choline deficiency co-treated with Folic Acid deficiency] results in increased methylation of HCRTR1 gene (PMID 20938992)
- [Methionine deficiency co-treated with Choline deficiency co-treated with Folic Acid deficiency] results in increased expression of HCST mRNA (PMID 20938992)
- Decitabine inhibits the reaction [Folic Acid results in increased expression of HDAC1 protein] (PMID 39617304)
- [Methionine deficiency co-treated with Choline deficiency co-treated with Folic Acid deficiency] results in decreased methylation of HDAC1 gene (PMID 20938992)
- trichostatin A inhibits the reaction [Folic Acid results in increased expression of HDAC1 protein] (PMID 39617304)
- [Methionine deficiency co-treated with Choline deficiency co-treated with Folic Acid deficiency] results in decreased methylation of HDAC2 gene (PMID 20938992)
- Folic Acid inhibits the reaction [1,2-Dimethylhydrazine results in increased expression of HDAC3 mRNA] (PMID 22206623)
- [1,2-Dimethylhydrazine co-treated with Folic Acid] results in increased expression of HDAC5 mRNA (PMID 22206623)
- [1,2-Dimethylhydrazine co-treated with Folic Acid] results in increased expression of HDAC7 mRNA (PMID 22206623)
- [1,2-Dimethylhydrazine co-treated with Folic Acid] results in decreased expression of HDDC3 mRNA (PMID 22206623)
- Folic Acid inhibits the reaction [1,2-Dimethylhydrazine results in increased expression of HDGF mRNA] (PMID 22206623)
- [1,2-Dimethylhydrazine co-treated with Folic Acid] results in decreased expression of HDGFL2 mRNA (PMID 22206623)
- [1,2-Dimethylhydrazine co-treated with Folic Acid] results in decreased expression of HDHD3 mRNA (PMID 22206623)
- [1,2-Dimethylhydrazine co-treated with Folic Acid] results in decreased expression of HDLBP mRNA (PMID 22206623)
- Folic Acid inhibits the reaction [1,2-Dimethylhydrazine results in decreased expression of HEATR5A mRNA] (PMID 22206623)
- [1,2-Dimethylhydrazine co-treated with Folic Acid] results in decreased expression of HEBP2 mRNA (PMID 22206623)
- [1,2-Dimethylhydrazine co-treated with Folic Acid] results in decreased expression of HECTD1 mRNA (PMID 22206623)
- [Methionine deficiency co-treated with Choline deficiency co-treated with Folic Acid deficiency] results in decreased expression of HECTD2 mRNA (PMID 20938992)
- [Methionine deficiency co-treated with Choline deficiency co-treated with Folic Acid deficiency] results in decreased methylation of HECTD2 gene (PMID 20938992)
- [Methionine deficiency co-treated with Choline deficiency co-treated with Folic Acid deficiency] results in increased methylation of HELB gene (PMID 20938992)
- [Methionine deficiency co-treated with Choline deficiency co-treated with Folic Acid deficiency] results in increased methylation of HELQ gene (PMID 20938992)
- [1,2-Dimethylhydrazine co-treated with Folic Acid] results in increased expression of HERC2 mRNA (PMID 22206623)
- [1,2-Dimethylhydrazine co-treated with Folic Acid] results in decreased expression of HERC3 mRNA (PMID 22206623)
- Folic Acid inhibits the reaction [1,2-Dimethylhydrazine results in decreased expression of HERC4 mRNA] (PMID 22206623)
- [1,2-Dimethylhydrazine co-treated with Folic Acid] results in decreased expression of HERPUD2 mRNA (PMID 22206623)
- [Methionine deficiency co-treated with Choline deficiency co-treated with Folic Acid deficiency] results in increased expression of HES1 mRNA (PMID 20938992)
- [1,2-Dimethylhydrazine co-treated with Folic Acid] results in decreased expression of HEXA mRNA (PMID 22206623)
- [1,2-Dimethylhydrazine co-treated with Folic Acid] results in decreased expression of HEXB mRNA (PMID 22206623)
- [Methionine deficiency co-treated with Choline deficiency co-treated with Folic Acid deficiency] results in increased expression of HEXB mRNA (PMID 20938992)
- [1,2-Dimethylhydrazine co-treated with Folic Acid] results in decreased expression of HEXIM1 mRNA (PMID 22206623)
- [Methionine deficiency co-treated with Choline deficiency co-treated with Folic Acid deficiency] results in increased methylation of HEXIM2 gene (PMID 20938992)
- [Methionine deficiency co-treated with Choline deficiency co-treated with Folic Acid deficiency] results in increased methylation of HEY1 gene (PMID 20938992)
- [Methionine deficiency co-treated with Choline deficiency co-treated with Folic Acid deficiency] results in decreased methylation of HEY2 gene (PMID 20938992)
- [Methionine deficiency co-treated with Choline deficiency co-treated with Folic Acid deficiency] results in increased expression of HEYL mRNA (PMID 20938992)
- [Methionine deficiency co-treated with Choline deficiency co-treated with Folic Acid deficiency] results in increased expression of HGF mRNA (PMID 20938992)
- Folic Acid inhibits the reaction [1,2-Dimethylhydrazine results in increased expression of HGH1 mRNA] (PMID 22206623)
- [1,2-Dimethylhydrazine co-treated with Folic Acid] results in decreased expression of HGSNAT mRNA (PMID 22206623)
- [Methionine deficiency co-treated with Choline deficiency co-treated with Folic Acid deficiency] results in decreased methylation of HHAT gene (PMID 20938992)
- [Methionine deficiency co-treated with Choline deficiency co-treated with Folic Acid deficiency] results in decreased methylation of HHATL gene (PMID 20938992)
- Folic Acid inhibits the reaction [Lithium affects the expression of HHEX mRNA] (PMID 19638421)
- Inositol promotes the reaction [Folic Acid inhibits the reaction [Lithium affects the expression of HHEX mRNA]] (PMID 19638421)
- [Methionine deficiency co-treated with Choline deficiency co-treated with Folic Acid deficiency] results in increased methylation of HHEX gene (PMID 20938992)
- [Methionine deficiency co-treated with Choline deficiency co-treated with Folic Acid deficiency] results in increased methylation of HHIP gene (PMID 20938992)
- [1,2-Dimethylhydrazine co-treated with Folic Acid] results in decreased expression of HIBADH mRNA (PMID 22206623)
- [1,2-Dimethylhydrazine co-treated with Folic Acid] results in decreased expression of HIBCH mRNA (PMID 22206623)
- [1,2-Dimethylhydrazine co-treated with Folic Acid] results in decreased expression of HIC1 mRNA (PMID 22206623)
- [1,2-Dimethylhydrazine co-treated with Folic Acid] results in decreased expression of HIC2 mRNA (PMID 22206623)
- [1,2-Dimethylhydrazine co-treated with Folic Acid] results in decreased expression of HIF1A mRNA (PMID 22206623)
- [Methionine deficiency co-treated with Choline deficiency co-treated with Folic Acid deficiency] results in increased methylation of HIF1A gene (PMID 20938992)
- Trimetazidine promotes the reaction [Folic Acid results in increased expression of HIF1A protein] (PMID 35191561)
- [Methionine deficiency co-treated with Choline deficiency co-treated with Folic Acid deficiency] results in decreased methylation of HIF1AN gene (PMID 20938992)
- [Methionine deficiency co-treated with Choline deficiency co-treated with Folic Acid deficiency] results in decreased methylation of HIF3A gene (PMID 20938992)
- [1,2-Dimethylhydrazine co-treated with Folic Acid] results in decreased expression of HIGD2A mRNA (PMID 22206623)
- [Methionine deficiency co-treated with Choline deficiency co-treated with Folic Acid deficiency] results in decreased methylation of HINFP gene (PMID 20938992)
- [1,2-Dimethylhydrazine co-treated with Folic Acid] results in decreased expression of HINT1 mRNA (PMID 22206623)
- [1,2-Dimethylhydrazine co-treated with Folic Acid] results in decreased expression of HINT2 mRNA (PMID 22206623)
- [1,2-Dimethylhydrazine co-treated with Folic Acid] results in decreased expression of HINT3 mRNA (PMID 22206623)
- [Methionine deficiency co-treated with Choline deficiency co-treated with Folic Acid deficiency] results in decreased methylation of HINT3 gene (PMID 20938992)
- [Methionine deficiency co-treated with Choline deficiency co-treated with Folic Acid deficiency] results in decreased expression of HIP1R mRNA (PMID 20938992)
- [Methionine deficiency co-treated with Choline deficiency co-treated with Folic Acid deficiency] results in increased methylation of HIP1R gene (PMID 20938992)
- [Methionine deficiency co-treated with Choline deficiency co-treated with Folic Acid deficiency] results in decreased methylation of and results in increased expression of HIPK2 (PMID 20938992)
- [Methionine deficiency co-treated with Choline deficiency co-treated with Folic Acid deficiency] results in decreased methylation of HIPK2 gene (PMID 20938992)
- [Methionine deficiency co-treated with Choline deficiency co-treated with Folic Acid deficiency] results in increased expression of HIPK2 mRNA (PMID 20938992)
- Folic Acid inhibits the reaction [1,2-Dimethylhydrazine results in decreased expression of HIPK3 mRNA] (PMID 22206623)
- [1,2-Dimethylhydrazine co-treated with Folic Acid] results in decreased expression of HIRIP3 mRNA (PMID 22206623)
- [1,2-Dimethylhydrazine co-treated with Folic Acid] results in decreased expression of HK1 mRNA (PMID 22206623)
- [Methionine deficiency co-treated with Choline deficiency co-treated with Folic Acid deficiency] results in increased methylation of HK1 gene (PMID 20938992)
- [1,2-Dimethylhydrazine co-treated with Folic Acid] results in decreased expression of HK2 mRNA (PMID 22206623)
- [Methionine deficiency co-treated with Choline deficiency co-treated with Folic Acid deficiency] results in increased expression of HK2 mRNA (PMID 20938992)
- [Methionine deficiency co-treated with Choline deficiency co-treated with Folic Acid deficiency] results in increased methylation of HK2 gene (PMID 20938992)
- [Methionine deficiency co-treated with Choline deficiency co-treated with Folic Acid deficiency] results in increased expression of HKDC1 mRNA (PMID 20938992)
- [Methionine deficiency co-treated with Choline deficiency co-treated with Folic Acid deficiency] results in decreased expression of HLCS mRNA (PMID 20938992)
- [Methionine deficiency co-treated with Choline deficiency co-treated with Folic Acid deficiency] results in decreased methylation of HLF gene (PMID 20938992)
- [Methionine deficiency co-treated with Choline deficiency co-treated with Folic Acid deficiency] results in increased methylation of HLX gene (PMID 20938992)
- [1,2-Dimethylhydrazine co-treated with Folic Acid] results in decreased expression of HMBS mRNA (PMID 22206623)
- [1,2-Dimethylhydrazine co-treated with Folic Acid] results in decreased expression of HMCES mRNA (PMID 22206623)
- [Methionine deficiency co-treated with Choline deficiency co-treated with Folic Acid deficiency] results in decreased methylation of HMCN1 gene (PMID 20938992)
- [Methionine deficiency co-treated with Choline deficiency co-treated with Folic Acid deficiency] results in increased methylation of HMCN2 gene (PMID 20938992)
- [1,2-Dimethylhydrazine co-treated with Folic Acid] results in decreased expression of HMG20A mRNA (PMID 22206623)
- [1,2-Dimethylhydrazine co-treated with Folic Acid] results in increased expression of HMG20B mRNA (PMID 22206623)
- [1,2-Dimethylhydrazine co-treated with Folic Acid] results in decreased expression of HMGA1 mRNA (PMID 22206623)
- [Methionine deficiency co-treated with Choline deficiency co-treated with Folic Acid deficiency] results in increased methylation of HMGA2 gene (PMID 20938992)
- [Methionine deficiency co-treated with Choline deficiency co-treated with Folic Acid deficiency] results in increased expression of HMGA2-PS1 mRNA (PMID 20938992)
- [1,2-Dimethylhydrazine co-treated with Folic Acid] results in increased expression of HMGB1 mRNA (PMID 22206623)
- [1,2-Dimethylhydrazine co-treated with Folic Acid] results in decreased expression of HMGB1-PS7 mRNA (PMID 22206623)
- Folic Acid inhibits the reaction [1,2-Dimethylhydrazine results in increased expression of HMGB2 mRNA] (PMID 22206623)
- [Methionine deficiency co-treated with Choline deficiency co-treated with Folic Acid deficiency] results in increased expression of HMGB2 mRNA (PMID 20938992)
- [1,2-Dimethylhydrazine co-treated with Folic Acid] results in decreased expression of HMGB3 mRNA (PMID 22206623)
- [1,2-Dimethylhydrazine co-treated with Folic Acid] results in decreased expression of HMGCL mRNA (PMID 22206623)
- Folic Acid inhibits the reaction [Dietary Fats results in increased activity of and results in decreased phosphorylation of HMGCR protein] (PMID 26400185)
- [Methionine deficiency co-treated with Choline deficiency co-treated with Folic Acid deficiency] results in decreased expression of HMGCR mRNA (PMID 20938992)
- [1,2-Dimethylhydrazine co-treated with Folic Acid] results in increased expression of HMGCS1 mRNA (PMID 22206623)
- [Methionine deficiency co-treated with Choline deficiency co-treated with Folic Acid deficiency] results in decreased expression of HMGCS1 mRNA (PMID 20938992)
- Folic Acid inhibits the reaction [1,2-Dimethylhydrazine results in increased expression of HMGCS2 mRNA] (PMID 22206623)
- [1,2-Dimethylhydrazine co-treated with Folic Acid] results in decreased expression of HMGN1 mRNA (PMID 22206623)
- [1,2-Dimethylhydrazine co-treated with Folic Acid] results in decreased expression of HMGN2 mRNA (PMID 22206623)
- [Methionine deficiency co-treated with Choline deficiency co-treated with Folic Acid deficiency] results in decreased methylation of and results in increased expression of HMGN2 (PMID 20938992)
- [Methionine deficiency co-treated with Choline deficiency co-treated with Folic Acid deficiency] results in decreased methylation of HMGN2 gene (PMID 20938992)
- [Methionine deficiency co-treated with Choline deficiency co-treated with Folic Acid deficiency] results in increased expression of HMGN2 mRNA (PMID 20938992)
- [Methionine deficiency co-treated with Choline deficiency co-treated with Folic Acid deficiency] results in increased expression of HMGN3 mRNA (PMID 20938992)
- [1,2-Dimethylhydrazine co-treated with Folic Acid] results in decreased expression of HMGN5 mRNA (PMID 22206623)
- [1,2-Dimethylhydrazine co-treated with Folic Acid] results in decreased expression of HMOX1 mRNA (PMID 22206623)
- [Methionine deficiency co-treated with Choline deficiency co-treated with Folic Acid deficiency] results in increased expression of HMOX1 mRNA (PMID 20938992)
- Trimetazidine promotes the reaction [Folic Acid results in increased expression of HMOX1 protein] (PMID 35191561)
- [Vitamin B 6 co-treated with Vitamin B 12 co-treated with Folic Acid] inhibits the reaction [[Air Pollutants results in increased abundance of Particulate Matter] which results in decreased expression of HMOX1 protein] (PMID 37263574)
- [1,2-Dimethylhydrazine co-treated with Folic Acid] results in decreased expression of HMOX2 mRNA (PMID 22206623)
- Folic Acid inhibits the reaction [1,2-Dimethylhydrazine results in decreased expression of HNF4A mRNA] (PMID 22206623)
- [Methionine deficiency co-treated with Choline deficiency co-treated with Folic Acid deficiency] results in increased expression of HNRNPA1 mRNA (PMID 20938992)
- [1,2-Dimethylhydrazine co-treated with Folic Acid] results in decreased expression of HNRNPA2B1 mRNA (PMID 22206623)
- [Methionine deficiency co-treated with Choline deficiency co-treated with Folic Acid deficiency] results in decreased methylation of HNRNPA2B1 gene (PMID 20938992)
- Folic Acid inhibits the reaction [1,2-Dimethylhydrazine results in increased expression of HNRNPA3 mRNA] (PMID 22206623)
- [1,2-Dimethylhydrazine co-treated with Folic Acid] results in decreased expression of HNRNPAB mRNA (PMID 22206623)
- [1,2-Dimethylhydrazine co-treated with Folic Acid] results in decreased expression of HNRNPD mRNA (PMID 22206623)
- [Methionine deficiency co-treated with Choline deficiency co-treated with Folic Acid deficiency] results in decreased methylation of HNRNPF gene (PMID 20938992)
- [1,2-Dimethylhydrazine co-treated with Folic Acid] results in decreased expression of HNRNPH1 mRNA (PMID 22206623)
- [1,2-Dimethylhydrazine co-treated with Folic Acid] results in decreased expression of HNRNPH2 mRNA (PMID 22206623)
- [1,2-Dimethylhydrazine co-treated with Folic Acid] results in decreased expression of HNRNPK mRNA (PMID 22206623)
- [1,2-Dimethylhydrazine co-treated with Folic Acid] results in decreased expression of HNRNPL mRNA (PMID 22206623)
- [1,2-Dimethylhydrazine co-treated with Folic Acid] results in decreased expression of HNRNPLL mRNA (PMID 22206623)
- [1,2-Dimethylhydrazine co-treated with Folic Acid] results in decreased expression of HNRNPM mRNA (PMID 22206623)
- [Methionine deficiency co-treated with Choline deficiency co-treated with Folic Acid deficiency] results in increased methylation of HNRNPR gene (PMID 20938992)
- [1,2-Dimethylhydrazine co-treated with Folic Acid] results in decreased expression of HNRNPU mRNA (PMID 22206623)
- [Methionine deficiency co-treated with Choline deficiency co-treated with Folic Acid deficiency] results in increased methylation of HOMEZ gene (PMID 20938992)
- [1,2-Dimethylhydrazine co-treated with Folic Acid] results in decreased expression of HOOK2 mRNA (PMID 22206623)
- [1,2-Dimethylhydrazine co-treated with Folic Acid] results in decreased expression of HOPX mRNA (PMID 22206623)
- Folic Acid inhibits the reaction [Ethanol results in decreased expression of HOXA1 mRNA] (PMID 19091803)
- [1,2-Dimethylhydrazine co-treated with Folic Acid] results in decreased expression of HOXA10 mRNA (PMID 22206623)
- [Methionine deficiency co-treated with Choline deficiency co-treated with Folic Acid deficiency] results in decreased methylation of HOXA11 gene (PMID 20938992)
- [1,2-Dimethylhydrazine co-treated with Folic Acid] results in increased expression of HOXA3 mRNA (PMID 22206623)
- [Methionine deficiency co-treated with Choline deficiency co-treated with Folic Acid deficiency] results in increased methylation of HOXA3 gene (PMID 20938992)
- [Methionine deficiency co-treated with Choline deficiency co-treated with Folic Acid deficiency] results in decreased methylation of HOXA4 gene (PMID 20938992)
- [1,2-Dimethylhydrazine co-treated with Folic Acid] results in decreased expression of HOXA7 mRNA (PMID 22206623)
- [Methionine deficiency co-treated with Choline deficiency co-treated with Folic Acid deficiency] results in decreased methylation of HOXA7 gene (PMID 20938992)
- [Methionine deficiency co-treated with Choline deficiency co-treated with Folic Acid deficiency] results in increased methylation of HOXB1 gene (PMID 20938992)
- [Methionine deficiency co-treated with Choline deficiency co-treated with Folic Acid deficiency] results in decreased methylation of HOXB2 gene (PMID 20938992)
- [1,2-Dimethylhydrazine co-treated with Folic Acid] results in decreased expression of HOXB5 mRNA (PMID 22206623)
- [1,2-Dimethylhydrazine co-treated with Folic Acid] results in decreased expression of HOXB6 mRNA (PMID 22206623)
- [Methionine deficiency co-treated with Choline deficiency co-treated with Folic Acid deficiency] results in decreased methylation of HOXB6 gene (PMID 20938992)
- [Methionine deficiency co-treated with Choline deficiency co-treated with Folic Acid deficiency] results in increased methylation of HOXB8 gene (PMID 20938992)
- [Methionine deficiency co-treated with Choline deficiency co-treated with Folic Acid deficiency] results in decreased methylation of HOXC11 gene (PMID 20938992)
- [Methionine deficiency co-treated with Choline deficiency co-treated with Folic Acid deficiency] results in decreased methylation of HOXC4 gene (PMID 20938992)
- [Methionine deficiency co-treated with Choline deficiency co-treated with Folic Acid deficiency] results in decreased methylation of HOXD10 gene (PMID 20938992)
- [Methionine deficiency co-treated with Choline deficiency co-treated with Folic Acid deficiency] results in increased methylation of HOXD3 gene (PMID 20938992)
- [1,2-Dimethylhydrazine co-treated with Folic Acid] results in decreased expression of HOXD4 mRNA (PMID 22206623)
- [Methionine deficiency co-treated with Choline deficiency co-treated with Folic Acid deficiency] results in increased methylation of HOXD9 gene (PMID 20938992)
- icariin inhibits the reaction [Folic Acid results in increased expression of HP protein] (PMID 38272249)
- [1,2-Dimethylhydrazine co-treated with Folic Acid] results in decreased expression of HPCAL1 mRNA (PMID 22206623)
- [1,2-Dimethylhydrazine co-treated with Folic Acid] results in decreased expression of HPGD mRNA (PMID 22206623)
- [Methionine deficiency co-treated with Choline deficiency co-treated with Folic Acid deficiency] results in decreased expression of HPGD mRNA (PMID 20938992)
- [Methionine deficiency co-treated with Choline deficiency co-treated with Folic Acid deficiency] results in increased expression of HPGDS mRNA (PMID 20938992)
- [1,2-Dimethylhydrazine co-treated with Folic Acid] results in decreased expression of HPRT1 mRNA (PMID 22206623)
- [Methionine deficiency co-treated with Choline deficiency co-treated with Folic Acid deficiency] results in decreased methylation of HPS1 gene (PMID 20938992)
- [1,2-Dimethylhydrazine co-treated with Folic Acid] results in decreased expression of HPS4 mRNA (PMID 22206623)
- [1,2-Dimethylhydrazine co-treated with Folic Acid] results in decreased expression of HPS5 mRNA (PMID 22206623)
- [1,2-Dimethylhydrazine co-treated with Folic Acid] results in decreased expression of HPS6 mRNA (PMID 22206623)
- [Methionine deficiency co-treated with Choline deficiency co-treated with Folic Acid deficiency] results in increased expression of HR mRNA (PMID 20938992)
- [1,2-Dimethylhydrazine co-treated with Folic Acid] results in decreased expression of HRAS mRNA (PMID 22206623)
- [Methionine deficiency co-treated with Choline deficiency co-treated with Folic Acid deficiency] results in decreased methylation of HRK gene (PMID 20938992)
- [Methionine deficiency co-treated with Choline deficiency co-treated with Folic Acid deficiency] results in increased expression of HS3ST1 mRNA (PMID 20938992)
- [Methionine deficiency co-treated with Choline deficiency co-treated with Folic Acid deficiency] results in decreased methylation of and results in increased expression of HS3ST3A1 (PMID 20938992)
- [Methionine deficiency co-treated with Choline deficiency co-treated with Folic Acid deficiency] results in decreased methylation of HS3ST3A1 gene (PMID 20938992)
- [Methionine deficiency co-treated with Choline deficiency co-treated with Folic Acid deficiency] results in increased expression of HS3ST3A1 mRNA (PMID 20938992)
- [Methionine deficiency co-treated with Choline deficiency co-treated with Folic Acid deficiency] results in increased methylation of HS3ST6 gene (PMID 20938992)
- [Methionine deficiency co-treated with Choline deficiency co-treated with Folic Acid deficiency] results in increased expression of HS6ST2 mRNA (PMID 20938992)
- [Methionine deficiency co-treated with Choline deficiency co-treated with Folic Acid deficiency] results in increased methylation of HS6ST2 gene (PMID 20938992)
- [Methionine deficiency co-treated with Choline deficiency co-treated with Folic Acid deficiency] results in increased methylation of HS6ST3 gene (PMID 20938992)
